A compound

Properties
Formula: C3H9NO3S
Exact mass: 139.0303
Mol weight: 139.18

The compound described above: 3-Aminopropanesulfonate
KEGG compound C03349
Also called: 3-Amino-1-propanesulfonic acid

Comment
Same as: D06202

Cross-references
CAS: 3687-18-1
PubChem: 6191
PDB-CCD: A20[PDBj]
NIKKAJI: J205.597J
